Benzylsuccinyl-CoA
KEGG compound C09817
Also called: (R)-2-Benzylsuccinyl-CoA

Properties:
- Formula: C32H46N7O19P3S
- Exact mass: 957.1782
- Mol weight: 957.73

Reactions:
- Benzylsuccinyl-CoA + 2 Electron-transferring flavoprotein <=> E-Phenylitaconyl-CoA + 2 Reduced electron-transferring flavoprotein (R05584, EC 1.3.8.3)
- Benzylsuccinate + Succinyl-CoA <=> Benzylsuccinyl-CoA + Succinate (R05588, EC 2.8.3.15)

Pathways:
- Toluene degradation (map00623)
- Metabolic pathways (map01100)
- Microbial metabolism in diverse environments (map01120)
- Degradation of aromatic compounds (map01220)

Modules:
- Toluene degradation, anaerobic, toluene => benzoyl-CoA (M00418)

Cross-references:
- PubChem: 12005
- ChEBI: 10970 3060
- NIKKAJI: J2.771.187A
